Indan-1-ol
KEGG compound C01710

Properties
Formula: C9H10O
Exact mass: 134.0732
Mol weight: 134.17

Reactions
Indan-1-ol + NAD+ <=> Indanone + NADH + H+ (R03582, EC 1.1.1.112)
Indan-1-ol + NADP+ <=> Indanone + NADPH + H+ (R03583, EC 1.1.1.112)

Cross-references
PubChem: 4848
NIKKAJI: J113.866I
